Equation: (R)-3,3-dimethylmalate + NAD(+) = 3-methyl-2-oxobutanoate + CO2 + NADH
Left side:
- (R)-3,3-dimethylmalate [(R)-3,3-dimethylmalate(2−)]: CHEBI:57424; formula C6H8O5, charge -2; SMILES CC(C)(C(=O)[O-])[C@@H](O)C(=O)[O-]
- NAD(+) [NAD(1−)]: CHEBI:57540; formula C21H26N7O14P2, charge -1; SMILES NC(=O)c1ccc[n+]([C@@H]2O[C@H](COP(=O)([O-])OP(=O)([O-])OC[C@H]3O[C@@H](n4cnc5c(N)ncnc54)[C@H](O)[C@@H]3O)[C@@H](O)[C@H]2O)c1
Right side:
- 3-methyl-2-oxobutanoate: CHEBI:11851; formula C5H7O3, charge -1; SMILES CC(C)C(=O)C(=O)[O-]
- CO2 [carbon dioxide]: CHEBI:16526; formula CO2, charge 0; SMILES O=C=O
- NADH [NADH(2−)]: CHEBI:57945; formula C21H27N7O14P2, charge -2; SMILES NC(=O)C1=CN([C@@H]2O[C@H](COP(=O)([O-])OP(=O)([O-])OC[C@H]3O[C@@H](n4cnc5c(N)ncnc54)[C@H](O)[C@@H]3O)[C@@H](O)[C@H]2O)C=CC1
Reaction SMILES (left to right): CC(C)(C(=O)[O-])[C@@H](O)C(=O)[O-].NC(=O)C1=CC=C[N+]([C@@H]2O[C@H](COP(=O)([O-])OP(=O)([O-])OC[C@H]3O[C@@H](N4C=NC5=C4N=CN=C5N)[C@H](O)[C@@H]3O)[C@@H](O)[C@H]2O)=C1>>CC(C)C(=O)C(=O)[O-].O=C=O.NC(=O)C1=CN([C@@H]2O[C@H](COP(=O)([O-])OP(=O)([O-])OC[C@H]3O[C@@H](N4C=NC5=C4N=CN=C5N)[C@H](O)[C@@H]3O)[C@@H](O)[C@H]2O)C=CC1
Status: approved, chemically balanced.

Literature: PMID:4287371

Enzyme classification: EC 1.1.1.84, dimethylmalate dehydrogenase
Gene Ontology function: GO:0047867 dimethylmalate dehydrogenase activity
Cross-references: MetaCyc DIMETHYLMALATE-DEHYDROGENASE-RXN; KEGG R01211
Rhea entry RHEA:13321.
